A mathematical model

Component Ca
  values: Ca = 0.05 micromolar
  d(Ca)/dtime = k1_ * CaTrop + k2_ * Ca2Trop - (k1 * Ca * Trop + k2 * Ca * CaTrop)
Component Trop
  values: Trop = 360 micromolar
  d(Trop)/dtime = k1_ * CaTrop - k1 * Ca * Trop
Component CaTrop
  values: CaTrop = 0.01 micromolar
  d(CaTrop)/dtime = k1 * Ca * Trop + k2_ * Ca2Trop - (k1_ * CaTrop + k2 * Ca * CaTrop)
Component Ca2Trop
  values: Ca2Trop = 0.01 micromolar
  d(Ca2Trop)/dtime = k2 * Ca * CaTrop - k2_ * Ca2Trop
Component reaction_constants
  values: k1 = 2.033e+14 second order rate constant, k1_ = 2642 first order rate constant, k2 = 1.017e+14 second order rate constant, k2_ = 13.21 first order rate constant

This is Comparison of simulated and measured calcium sparks in intact skeletal muscle fibers of the frog (CellML model, repository ModelEngineering/ExplorerSB).

Publication: PMID 12198091

This CellML model runs in OpenCell and COR and the units are consistent. There are no simple figures of concentration against time in the publication to compare the CellML model simulation output against.
ABSTRACT: Calcium sparks in frog intact skeletal muscle fibers were modeled as stereotypical events that arise from a constant efflux of Ca(2+) from a point source for a fixed period of time (e.g., 2.5 pA of Ca(2+) current for 4.6 ms; 18 degrees C). The model calculates the local changes in the concentrations of free Ca(2+) and of Ca(2+) bound to the major intrinsic myoplasmic Ca(2+) buffers (troponin, ATP, parvalbumin, and the SR Ca(2+) pump) and to the Ca(2+) indicator (fluo-3). A distinctive feature of the model is the inclusion of a binding reaction between fluo-3 and myoplasmic proteins, a process that strongly affects fluo-3's Ca(2+)-reaction kinetics, its apparent diffusion constant, and hence the morphology of sparks. DeltaF/F (the change in fluo-3's fluorescence divided by its resting fluorescence) was estimated from the calculated changes in fluo-3 convolved with the microscope point-spread function. To facilitate comparisons with measured sparks, noise and other sources of variability were included in a random repetitive fashion to generate a large number of simulated sparks that could be analyzed in the same way as the measured sparks. In the initial simulations, the binding of Ca(2+) to the two regulatory sites on troponin was assumed to follow identical and independent binding reactions. These simulations failed to accurately predict the falling phase of the measured sparks. A second set of simulations, which incorporated the idea of positive cooperativity in the binding of Ca(2+) to troponin, produced reasonable agreement with the measurements. Under the assumption that the single channel Ca(2+) current of a ryanodine receptor (RYR) is 0.5-2 pA, the results suggest that 1-5 active RYRs generate an average Ca(2+) spark in a frog intact muscle fiber.
The original paper reference is cited below:
Comparison of simulated and measured calcium sparks in intact skeletal muscle fibers of the frog, S.M. Baylor, S. Hollingworth and W.K. Chandler, 2002, Journal of General Physiology, 120, 349-368. PubMed ID: 12198091